Viruses targeted by STING agonists
STING agonists as antiviral agents. Tiffany S. Nelson, et al. FEBS Lett. 2026 Apr;600(8). PMC12831998, F2

Graphical summary of the viruses inhibited by STING agonists via the cGAS-STING pathway. Viral families are grouped by their Baltimore classification. *Denotes a non-human virus. HCoV = human coronavirus, MERS-CoV = Middle East respiratory syndrome-related coronavirus, SARS-CoV-2 = severe acute respiratory syndrome coronavirus 2, PRRSV = porcine reproductive and respiratory syndrome virus, VEEV = Venezuelan equine encephalitis virus. Created in BioRender. Nelson, T. (2026) https://BioRender.com/u4a0drb

Text mining of the figure suggests these Homo sapiens genes: TBK1, IRF3, TNF
